Cysteine and methionine metabolism in Pseudomonas aeruginosa UCBPP-PA14
Subsystem of Pseudomonas aeruginosa UCBPP-PA14 (BioModels MODEL2106110001), a genome-scale metabolic model of Pseudomonas aeruginosa UCBPP-PA14. It holds 21 reactions and 18 genes.

- Succinyl-CoA + L-Homoserine => CoA + O-Succinyl-L-homoserine in the cytosol. Homoserine O-succinyltransferase (EC 2.3.1.46), encoded by metX [PA14_05080]. Rhea 22008, 22009; KEGG R01777; MetaNetX MNXR3051.
- Succinate + Cystathionine <=> L-Cysteine + O-Succinyl-L-homoserine in the cytosol. O-succinylhomoserine lyase (L-cysteine) (EC 2.5.1.48), encoded by PA14_05230. KEGG R02508.
- L-Cysteine + O-Acetyl-L-homoserine <=> Acetate + Cystathionine in the cytosol. Metb1 (EC 2.5.1.48), encoded by PA14_05230. Rhea 30931, 30932; KEGG R03217; MetaNetX MNXR3488.
- L-Serine + Homocysteine <=> H2O + Cystathionine in the cytosol. Cystathionine beta synthase (EC 4.2.1.22), encoded by PA14_05220. Rhea 10112, 10113; KEGG R01289, R01290; MetaNetX MNXR68615.
- H2O + Cystathionine => NH3 + L-Cysteine + 2-Oxobutyrate in the cytosol. cystathionine g-lyase (EC 4.4.1.1), encoded by PA14_05230. KEGG R01001.
- H2S + O-Succinyl-L-homoserine => Succinate + H+ + Homocysteine in the cytosol. O succinylhomoserine lyase  H2S (EC 2.5.1.-, 2.5.1.48, 4.2.99.9), encoded by metZ [PA14_23930]. KEGG R01288.
- Homocysteine + 5-Methyltetrahydrofolate <=> L-Methionine + Tetrahydrofolate in the cytosol. Methionine synthase (EC 2.1.1.13, 2.1.1.14), encoded by metH [PA14_40670]. Rhea 11172, 11173; KEGG R00946; MetaNetX MNXR69434. *JAB 07/16/14 - corrected subsystem assignment
- L-Glutamate + 4-methylthio 2-oxobutyrate <=> 2-Oxoglutarate + L-Methionine in the cytosol. 2-keto-4-methylthiobutyrate transamination (EC 2.6.1.5, 2.6.1.57), encoded by phhC [PA14_53010] or tyrB [PA14_23500]. KEGG R07396; MetaNetX MNXR84396.
- H2O + N-Formyl-L-methionine <=> Formate + L-Methionine in the cytosol. Formylmethionine deformylase (EC 3.5.1.31), encoded by PA14_49870. KEGG R00653.
- O2 + 1,2-dihydroxy-3-keto-5-methylthiopentene <=> Formate + CO + 3-Methylthiopropionate in the cytosol. 1 2 dihydroxy 3 keto 5 methylthiopentene dioxygenase  3 methylthiopropionate (EC 1.13.11.53), encoded by PA14_42730. KEGG R07363.
- L-Phenylalanine + 4-methylthio 2-oxobutyrate <=> L-Methionine + 2-oxo-3-p-tolylpropanate in the cytosol. 2-keto-4-methylthiobutyrate transamination, encoded by tyrB [PA14_23500].
- L-Tyrosine + 4-methylthio 2-oxobutyrate <=> L-Methionine + 3-(4-hydroxyphenyl)-2-oxopropanoate in the cytosol. 2-keto-4-methylthiobutyrate transamination, encoded by tyrB [PA14_23500].
- L-Glutamine + 4-methylthio 2-oxobutyrate <=> L-Methionine + 4-carbamoyl-2-oxobutanate in the cytosol. 2-keto-4-methylthiobutyrate transamination (EC 2.6.1.5, 2.6.1.57), encoded by tyrB [PA14_23500]. *ASB 03/24/14 - Change L-Glutamine to L-Glutamate?
- Phosphate + H+ + 5-Methylthioadenosine <=> Adenine + methylthioribose-1-phosphate in the cytosol. 5'-methylthioadenosine phosphorylase (EC 2.4.2.28), encoded by PA14_25210. KEGG R01402.
- methylthioribose-1-phosphate <=> methylthioribulose-1-phosphate in the cytosol. 5-methylthioribose-1-phosphate isomerase (EC 5.3.1.23), encoded by PA14_23250. KEGG R04420.
- methylthioribulose-1-phosphate => H2O + 2,3-diketo5-methylthio-1-phosphopentane in the cytosol. 5-Methylthio-5-deoxy-D-ribulose 1-phosphate dehydratase (EC 4.2.1.109), encoded by PA14_42740. KEGG R07392; MetaNetX MNXR50983.
- H2O + 2,3-diketo5-methylthio-1-phosphopentane <=> Phosphate + 2 H+ + 1,2-dihydroxy-3-keto-5-methylthiopentene in the cytosol. enolase-phosphatase E-1 (EC 3.1.3.77), encoded by masA [PA14_42720]. KEGG R07395.
- O2 + 1,2-dihydroxy-3-keto-5-methylthiopentene => Formate + H+ + 4-methylthio 2-oxobutyrate in the cytosol. 1 2 dihydroxy 3 keto 5 methylthiopentene dioxygenase  2 keto 4 methylthiobutyrate (EC 1.13.11.54), encoded by PA14_42730. KEGG R07364.
- Acetyl-CoA + L-Serine => CoA + O-Acetyl-L-serine in the cytosol. serine O-acetyltransferase (EC 2.3.1.30), encoded by cysE [PA14_14700] or PA14_54880. Rhea 24560, 24561; KEGG R00586; MetaNetX MNXR4808. *JAB 12/07/14 - added PA14 gene (moderately similar sequence)
- H2S + O-Acetyl-L-serine => Acetate + H+ + L-Cysteine in the cytosol. Cysteine synthase (EC 2.5.1.47, 2.5.1.65, 4.2.99.8), encoded by cysK [PA14_29110] or cysM [PA14_52210]. Rhea 14829, 14830; KEGG R00897; MetaNetX MNXR30965. *JAB 12/04/14 - removed unique PAO1 gene (PA2104)
- MTTL + O-Acetyl-L-homoserine => Acetate + L-Methionine + H+ in the cytosol. O acetylhomoserine  thiol  lyase (EC 2.5.1.49), encoded by metY [PA14_66440]. Rhea 10048, 10049; KEGG R00651; MetaNetX MNXR585.

Genes: phhC, tyrB, cysK, cysM, metX, PA14_05220, PA14_05230, PA14_49870, PA14_42740, PA14_42730, masA, metH, PA14_25210, metZ, PA14_23250, cysE, PA14_54880, metY